Tmem59 (MGI:MGI:1929278)
GO-CAM causal activity model. Organism: Mus musculus.

Annotated activities:
- Tmem59 has endopeptidase activity [direct assay: PMID 15574878]